(20S)-ginsenoside F1 (cpd40824) in ModelSEED biochemistry

formula C36H62O9, charge 0; SMILES CC(C)=CCCC(C)(O[C@@H]1O[C@H](CO)[C@@H](O)[C@H](O)[C@H]1O)[C@H]1CC[C@]2(C)[C@@H]1[C@H](O)C[C@@H]1[C@@]3(C)CC[C@H](O)C(C)(C)[C@@H]3[C@@H](O)C[C@]12C; InChIKey XNGXWSFSJIQMNC-FIYORUNESA-N

Synonyms: (beta,6alpha,12beta)-3,6,12-trihydroxydammar-24-en-20-yl beta-D-glucopyranoside

ChEBI 77150

Formed in:
- H2O + Sanchinoside C1 => D-Glucose + (20S)-ginsenoside F1 (rxn51246)
- UDP-glucose + (20S)-protopanaxatriol <=> UDP + H+ + (20S)-ginsenoside F1 (rxn54384)
Consumed in:
- UDP-glucose + (20S)-ginsenoside F1 <=> UDP + H+ + Sanchinoside C1 (rxn54390)